Mdl1-Dap12-Dap10 complex
Mus musculus, CORUM

Synonyms: Dap10-Dap12-Mdl1 complex
Functions: osteoclast development
Cell line: macrophages, osteoclasts
Purification: coimmunoprecipitation
Reference: PMID 19251634

Subunits (3):
- Hcst (hematopoietic cell signal transducer): Hematopoietic cell signal transducer
- Clec5a (C-type lectin domain family 5, member a): C-type lectin domain family 5 member A
- Tyrobp (TYRO protein tyrosine kinase binding protein): TYRO protein tyrosine kinase-binding protein
